Ortholog: bacterial microcompartment shell protein
KEGG ortholog K27267
Symbol: pduK

Functional classification:
* KEGG Orthology (KO) > Not Included in Pathway or Brite > Unclassified: signaling and cellular processes > Structural proteins

Cross-references:
* COG: COG4577

References:
* Cheng S et al. Genetic analysis of the protein shell of the microcompartments involved in coenzyme B12-dependent 1,2-propanediol degradation by Salmonella. J Bacteriol 193:1385-92 (2011) doi:10.1128/JB.01473-10
* Bobik TA et al. The propanediol utilization (pdu) operon of Salmonella enterica serovar Typhimurium LT2 includes genes necessary for formation of polyhedral organelles involved in coenzyme B(12)-dependent 1, 2-propanediol degradation. J Bacteriol 181:5967-75 (1999) doi:10.1128/JB.181.19.5967-5975.1999
